EC 2.1.2.9, methionyl-tRNA formyltransferase (SABIO-RK enzyme)
Other names: 10-formyltetrahydrofolate:L-methionyl-tRNA N-formyltransferase; N10-formyltetrahydrofolic-methionyl-transfer ribonucleic transformylase; formylmethionyl-transfer ribonucleic synthetase; methionyl ribonucleic formyltransferase; methionyl-tRNA Met formyltransferase; methionyl-tRNA transformylase; methionyl-transfer RNA transformylase; methionyl-transfer ribonucleate methyltransferase; methionyl-transfer ribonucleic transformylase
Class: Transferases > Transferring one-carbon groups > Hydroxymethyl-, formyl- and related transferases

Reactions measured:
- 10-Formyltetrahydrofolate + L-Methionyl-tRNA(Met) <-> 5,6,7,8-Tetrahydrofolate + N-Formylmethionyl-tRNA(fMet)
- L-Methionyl-tRNA(Met) + 10-Formyltetrahydrofolyl-[Glu](3) <-> N-Formylmethionyl-tRNA(fMet) + Tetrahydrofolyl-[Glu](3)